MNXR120661: oleoyl-[acyl-carrier-protein] hydrolase

Reaction: a long-chain fatty acid (MNXM726854) + a soluble [acyl-carrier protein] (MNXM740695) = a long-chain fatty acyl-[acyl-carrier protein] (MNXM730372) + H2O (WATER)
Not balanced or not checked.
Compounds:
- a long-chain fatty acid (MNXM726854; metacycM:Long-Chain-Fatty-Acids), C13H24O2*, charge -1, SMILES [*]CCCCCCCCCCCCC(=O)[O-]
- a soluble [acyl-carrier protein] (MNXM740695; metacycM:ACP), C14H25N3O8PS*2, charge -1, SMILES [*]N[C@@H](COP(=O)([O-])OCC(C)(C)[C@@H](O)C(=O)NCCC(=O)NCCS)C([*])=O
- a long-chain fatty acyl-[acyl-carrier protein] (MNXM730372; metacycM:Long-Chain-Acyl-ACPs), C27H48N3O9PS*3, charge -1, SMILES [*]CCCCCCCCCCCCC(=O)SCCNC(=O)CCNC(=O)[C@H](O)C(C)(C)COP(=O)([O-])OC[C@H](N[*])C([*])=O
- H2O (WATER; mnx:WATER), H2O, charge 0, SMILES [H]O[H]
EC numbers: 3.1.2.14 (oleoyl-[acyl-carrier-protein] hydrolase)

The same reaction in each source database:
- MetaCyc RXN-17108: a long-chain fatty acyl-[acyl-carrier protein] + H2O => a long-chain fatty acid + a soluble [acyl-carrier protein] + H+
